Cpb1–C3–C3aR pathway amplifying p38 MAPK signaling downstream of TLR4 and Ifnar activation in macrophages
Complement pathway amplifies caspase-11–dependent cell death and endotoxin-induced sepsis severity. Brooke A. Napier, et al. J Exp Med. 2016 Oct 17;213(11):2365-2382. PMC5068231, Figure 7

Model of Cpb1–C3–C3aR pathway amplifying p38 MAPK signaling downstream of TLR4 and Ifnar activation in macrophages. TLR4 and Ifnar activation through their respective ligands induce expression of proinflammatory genes via various mechanisms, including the induction of p38 MAPK (; ). C3 expression is induced downstream these pathways (; ), and is quickly released from macrophages (), where it is cleaved into C3a and C3b. Anaphylotoxin C3a can be cleaved extracellularly by Cpb1 into C3a-desArg (; ), where it then acts as a ligand for C3aR. We find, the activation of C3aR then amplifies MAPK activity through enhancing p38 MAPK phosphorylation downstream of TLR4 and Ifnar, but not Ifngr, activation. Due to the extracellular nature of this signaling pathway, the Cpb1–C3–C3aR pathway acts as a cell-autonomous and a non–cell autonomous amplification pathway enhancing expression of proinflammatory genes of self- and neighboring macrophages.

Possible Homo sapiens genes, matched automatically to the figure's text: C3, IFNG, CPB1, TLR4, TNF, IL6, NOS2
